A KEGG ortholog group

## Reactions catalysed
- 2-C-Methyl-D-erythritol 2,4-cyclodiphosphate + 2 Reduced ferredoxin <=> 1-Hydroxy-2-methyl-2-butenyl 4-diphosphate + H2O + 2 Oxidized ferredoxin (R08689)
- 1-Hydroxy-2-methyl-2-butenyl 4-diphosphate + H2O + Oxidized flavodoxin <=> 2-C-Methyl-D-erythritol 2,4-cyclodiphosphate + Reduced flavodoxin (R10859)

## Pathways
- Terpenoid backbone biosynthesis (map00900)
- Metabolic pathways (map01100)
- Biosynthesis of secondary metabolites (map01110)

## Modules
- C5 isoprenoid biosynthesis, non-mevalonate pathway (M00096)

## Functional classification
- Enzymes > 1. Oxidoreductases > 1.17  Acting on CH or CH2 groups > 1.17.7  With an iron-sulfur protein as acceptor > 1.17.7.1  (E)-4-hydroxy-3-methylbut-2-enyl-diphosphate synthase (ferredoxin)
- Enzymes > 1. Oxidoreductases > 1.17  Acting on CH or CH2 groups > 1.17.7  With an iron-sulfur protein as acceptor > 1.17.7.3  (E)-4-hydroxy-3-methylbut-2-enyl-diphosphate synthase (flavodoxin)

The ortholog described above: (E)-4-hydroxy-3-methylbut-2-enyl-diphosphate synthase
KEGG ortholog K03526
Symbol: gcpE, ispG
EC: 1.17.7.1, 1.17.7.3

## Genes in model organisms
- Arabidopsis thaliana (thale cress): HDS
- Escherichia coli K-12 MG1655: ispG
- Bacillus subtilis subsp. subtilis 168: ispG
- Oryza sativa japonica (Japanese rice): ISPG
- Mycobacterium tuberculosis H37Rv: gcpE
- Pseudomonas aeruginosa PAO1: gcpE
- Synechocystis sp. PCC 6803: gcpE

## Cross-references
- COG: COG0821
- GO: 0046429

## References
- Seemann M et al. Isoprenoid biosynthesis in chloroplasts via the methylerythritol phosphate pathway: the (E)-4-hydroxy-3-methylbut-2-enyl diphosphate synthase (GcpE) from Arabidopsis thaliana is a [4Fe-4S] protein. J Biol Inorg Chem 10:131-7 (2005) doi:10.1007/s00775-004-0619-z
- Hecht S et al. Studies on the nonmevalonate pathway to terpenes: the role of the GcpE (IspG) protein. Proc Natl Acad Sci U S A 98:14837-42 (2001) doi:10.1073/pnas.201399298
